Pathway figure: Metabolic pathways contributing to glutamine addiction in gliomas
Paper: Targeting Glutamine Addiction in Gliomas. Marta Obara-Michlewska, et al. Cancers (Basel). 2020 Feb;12(2):310. PMC7072559, F2
Text mining of the figure suggests these Homo sapiens genes: MTOR, PC, IDH1, GPT
Text mining of the figure suggests these Mus musculus genes: Mtor, pc, Idh1, Gpt, Cle

Caption: Metabolic pathways contributing to glutamine addiction in gliomas. Firstly, glutamine transport via Slc1a5 transporter (ASCT2) is increased in gliomas. The promoters of the Slc1a5 gene are under transcriptional control of oncogenic transcription factor c-MYC, which upregulates its expression. A substantial portion of intracellular glutamine is released from the cell via transporter LAT1 (Slc7a5; also upregulated by c-MYC) in exchange for extracellular leucine, an essential amino acid. The glutamine–leucine shuttle directly activates mTOR signaling, leading to increased protein synthesis. That way, an abundance of glutamine further accelerates the glioma anabolism. When in the cell, glutamine may be converted by glutaminase to glutamate, which is then metabolized to (i) alpha-ketoglutarate (αKG) (by transaminases GPT and GOT or glutamate dehydrogenase, GLUD) and serves for tricarboxylic acid (TCA) cycle anaplerosis; the reaction catalyzed by pyruvate carboxylase (PC), generating oxaloacetate (OAA) from pyruvate, is downregulated in most neoplasms; (ii) oncometabolite D-2-hydroxyglutate (D2HG) in the case of mutations in IDH1 enzyme, leading to a loss of proper enzymatic activity; iii) antioxidant glutathione (GSH), responsible for the treatment resistance; transporter XC- performs antiport of glutamate and cystine, which is a limiting substrate in GSH synthesis; and iv) lactate, which may be a source of energy when glutaminolysis takes place and the malate shuttle operates (malic enzyme synthetize lactate precursor, pyruvate, and NADPH) but also modulate tumor invasiveness via vascular endothelial growth factor (VEGF) and hypoxia-inducing factor (HIF); lactate was shown to stabilize HIF and then transactivate c-Myc in a pathway that mimics a response to hypoxia. In concordance to high lactate release observed in glioma, the lactate dehydrogenase (LDH), responsible for lactate synthesis, has been often reported to be upregulated. Last, but not least, glutamine availability is a limiting step for pyrimidine synthesis that highly proliferative cells, such as gliomas, need to be kept high.
